The Intracellular Chloride Channel (ICC) Family (TC 1.A.36)

Transporter Classification Database family. Class 1: Channels/Pores; subclass 1.A: α-Type Channels. Superfamily: Tetraspan Junctional Complex Protein or MARVEL (4JC) Superfamily.

Mammals possess an intracellular (endoplasmic reticular, Golgi and nuclear membrane) protein which in humans is 551 aas long and exhibits 3 - 5 TMSs. Homologues have been identified in rodents and frogs (see 1.A.36.1.5), but not in C. elegans or D. melanogaster. The protein has been shown to exhibit anion-selective channel activity (Nagasawa et al., 2001). Although it was isolated using a yeast MID1 gene mutant (see TC # 1.A.16), it does not exhibit appreciable sequence similarity to the yeast Mid1 protein. Of the 4 putative TMSs, TMSs 1 and 4 are strongly hydrophobic while TMSs 2 and 3 are only weakly hydrophobic. None is strongly amphipathic when the angle is set at 100° as is appropriate for an α-helix.